Organisms with evidence: Haloarcula marismortui, Clostridium cochlearium, Clostridium tetanomorphum
Source: MetaCyc

Reactions in order:
1. L-glutamate <=> (2S, 3S)-3-methylaspartate (EC 5.4.99.1)
   enzyme: glutamate mutase [Haloarcula marismortui], encoded by mamB (rrnAC0685) + mamA (rrnAC0684)
   enzyme: glutamate mutase [Clostridium cochlearium], encoded by glmE (P80077); cofactors: adenosylcobalamin; located in cytosol
   enzyme: glutamate mutase, gene not recorded (protein glutamate mutase σ subunit + glutamate mutase ε subunit); inhibited by hydrazine
   enzyme: glutamate mutase [Clostridium cochlearium], encoded by glmS; located in cytosol
   enzyme: glutamate mutase, encoded by mamA
2. (2S, 3S)-3-methylaspartate <=> ammonium + mesaconate (EC 4.3.1.2)
   enzyme: methylaspartate ammonia-lyase [Haloarcula marismortui], encoded by mal (rrnAC0687)
   enzyme: 3-methylaspartase [Clostridium tetanomorphum], encoded by Q05514; cofactors: Mg2+, K+
3. H2O + mesaconate <=> (S)-citramalate (EC 4.2.1.34)
   enzyme: citramalate hydrolyase, gene not recorded (protein component I + component II); inhibited by L-tartrate (competitive), succinate (competitive), (R)-malate (competitive)
4. (S)-citramalate <=> pyruvate + acetate (EC 4.1.3.22)
   enzyme: citramalate lyase, gene not recorded (protein subunit of citramalate-ACP transferase + subunit of citramalyl-S-ACP lyase + subunit of citramalate lyase ACP); cofactors: Mg2+

Genes (6): mamB, mamA, glmE, glmS, mal, Q05514

This is the pathway L-glutamate degradation VI (to pyruvate)

Identifier: PWY-5087
Synonyms: L-glutamate fermentation; mesaconate pathway; methylaspartate pathway; L-glutamic acid degradation VI (to pyruvic acid )
Pathway class: L-glutamate Degradation
Part of: L-glutamate degradation VIII (to propanoate)
Expected taxonomic range: Bacteria
